C7orf50 (Homo sapiens): relations recorded in Comparative Toxicogenomics Database
Gene-to-gene relations here were derived automatically, often by joining two papers through a shared chemical. They need not mean that one gene acts on the other.

C7orf50 has its state changed by OGA.
C7orf50 is affected by 3',5'-cyclic UMP; FR900359 [PMID 37730182]; caffeine [PMID 35688186]; enzyme inhibitor [PMID 23301498]; ribonucleotide.